Bpnt1 (MGI:MGI:1338800)
Organism: Mus musculus
Type: Gene Ontology causal activity model

Annotated activities:
- Bpnt1 has 3'(2'),5'-bisphosphate nucleotidase activity [direct assay: PMID 10224133]